EC 4.2.1.82: xylonate dehydratase (BRENDA)
Reaction: D-xylonate = 2-dehydro-3-deoxy-D-xylonate + H2O
Class: Lyases > Carbon-oxygen lyases > Hydro-lyases
Synonyms: D-xylo-aldonate dehydratase, D-xylonate dehydratase, dehydratase, D-xylonate, XAD, XYLD, xylonate dehydratase
BRENDA pathways: Entner Doudoroff pathway; d-xylose degradation
KEGG pathways: Microbial metabolism in diverse environments; Pentose and glucuronate interconversions; Pentose phosphate pathway
MetaCyc pathways: D-xylose degradation III; D-xylose degradation IV; D-xylose degradation V; D-xylose degradation VI; D-xylose degradation to ethylene glycol (engineered); Entner-Doudoroff pathway II (non-phosphorylative); Entner-Doudoroff pathway III (semi-phosphorylative)

Protein in Pseudomonas sp.: studied in [Dahms 1982]
Natural substrates and products in Pseudomonas sp.: enzyme functions in the metabolism of D-xylose, but is probably not operative in glucose/gluconate metabolism [Dahms 1982]
Substrates and products in Pseudomonas sp.: D-gluconate -> 2-dehydro-3-deoxy-D-gluconate + H2O (at 55% of the rate with D-xylonate) [Dahms 1982]; D-xylonate -> 2-dehydro-3-deoxy-D-arabinonate + H2O [Dahms 1982]; not: D- and L-arabonate, D- and L-fuconate, 6-iodo-6-deoxygalactonate, D- and L-mannonate, D- and L-galactonate, L-gluconate, D-ribonate, D-glucuronate, D-galacturonate, D-galactarate [Dahms 1982]
Metals and ions in Pseudomonas sp.: FeSO4 (addition of 5 mM to the EDTA-inhibited enzyme results in 75% of the original activity) [Dahms 1982]; MgCl2 (addition of 5 mM to the EDTA-inhibited enzyme results in 100% of the original activity) [Dahms 1982]; MgSO4 (addition of 5 mM to the EDTA-inhibited enzyme results in 100% of the original activity) [Dahms 1982]; Mn2+ (addition of 5 mM to the EDTA-inhibited enzyme results in 13% of the original activity) [Dahms 1982]; absolute requirement for a divalent cation, no reactivation of EDTA-inhibited enzyme by CuSO4, CoCl2, ZnSO4 and NiCl2, all at 5 mM [Dahms 1982]; PbCl2 (addition of 5 mM to the EDTA-inhibited enzyme results in 50% of the original activity) [Dahms 1982]
Activators (+) in Pseudomonas sp.: enzyme is induced by growth on D-xylose, but not by D-gluconate, D-glucose, L-arabinose or D-fucose [Dahms 1982]
Inhibitors (-) in Pseudomonas sp.: EDTA [Dahms 1982]; not inhibited by thiols, iodoacetic acid, p-mercuribenzoate or N-ethylmaleimide, all at 2 mM [Dahms 1982]
KM in Pseudomonas sp.: 2.77 mM for D-gluconate [Dahms 1982]; 2.98 mM for D-xylonate [Dahms 1982]
Specific activity in Pseudomonas sp.: 1.38 µmol/min/mg [Dahms 1982]
pH optimum in Pseudomonas sp.: 8 (in 50 mM Bicine) [Dahms 1982]
Temperature optimum in Pseudomonas sp.: 25-30 °C (assay at) [Dahms 1982]
Thermal stability in Pseudomonas sp.: 60 °C (half-life: 14 min) [Dahms 1982]; 70 °C (half-life: 2 min) [Dahms 1982]
Storage in Pseudomonas sp.: frozen state, several months, stable [Dahms 1982]
Purification in Pseudomonas sp.: partial, 21fold [Dahms 1982]

Protein in Caulobacter vibrioides: studied in [Meijnen 2009]; xylD (Q9A9Z2) [Rahman 2016, Rahman 2018]
Natural substrates and products in Caulobacter vibrioides: D-xylonate -> 2-dehydro-3-deoxy-D-arabinonate + H2O (the enzyme is involved in a nonphosphorylative oxidation pathway of pentose sugars) [Rahman 2016]
Substrates and products in Caulobacter vibrioides: D-xylose -> 2-dehydro-3-deoxy-D-xylonate + H2O [Meijnen 2009]; D-xylonate -> 2-dehydro-3-deoxy-D-arabinonate + H2O [Rahman 2016, Rahman 2018]
Cofactors in Caulobacter vibrioides: [2Fe-2S]-center (each monomer is composed of two domains in which the N-terminal domain forms a binding site for a [2Fe-2S] cluster and a Mg2+ ion) [Rahman 2018]
Metals and ions in Caulobacter vibrioides: Mg2+ [Meijnen 2009]; Mg2+ (each monomer is composed of two domains in which the N-terminal domain forms a binding site for a [2Fe-2S] cluster and a Mg2+ ion) [Rahman 2018]
Function in Caulobacter vibrioides: metabolism (is essential for establishing an oxidative D-xylose catabolic pathway in Pseudomonas putida S12, but coexpression of the putative 2-keto-3-deoxy-D-xylonate dehydratase (XylX) improves the biomass yield by approximately 10%, while the growth rate is not altered. When XylA, catalyzing the next and final step in the pathway, is also coexpressed, both the biomass yield and the maximum growth rate increase. Lower-pathway activities of strains S12xylXD and S12xylD, which rely on endogenous semialdehyde dehydrogenase, are about one-half the activity of the strain that coexpresses the alpha-KGSA dehydrogenase (S12xylXAD)) [Meijnen 2009]; metabolism (the enzyme is involved in a nonphosphorylative oxidation pathway of pentose sugars) [Rahman 2016]
Subunits in Caulobacter vibrioides: tetramer (crystallographic data, each monomer is composed of two domains in which the N-terminal domain forms a binding site for a [2Fe-2S] cluster and a Mg2+ ion) [Rahman 2018]
pH optimum in Caulobacter vibrioides: 8 (assay at) [Rahman 2018]
Temperature optimum in Caulobacter vibrioides: 30 °C (assay at) [Rahman 2018]
Crystal structure in Caulobacter vibrioides: hanging-drop vapour-diffusion method at 20°C. Crystals that diffracted to 2.66 A resolution are obtained using sodium formate and polyethylene glycol 3350. They belong to space group C2, with unit-cell parameters a = 270.42, b = 236.13, c = 65.17 A, beta = 97.38° [Rahman 2016]; the crystal structure of D-xylonate dehydratase from Caulobacter crescentus is described at 2.7 A resolution and it is compares with other available enzyme structures from the IlvD/EDD protein family [Rahman 2018]
Cloning in Caulobacter vibrioides: xylXABCD, xylXAD, xylXD, xylD or xylX ligated into the vector pJTmcs using the KpnI, XbaI, and XmaJI restriction sites, under the control of the constitutive tac promoter, expressed in Pseudomonas putida S12 [Meijnen 2009]; heterologously expressed in Escherichia coli [Rahman 2016, Rahman 2018]
Names used in Caulobacter vibrioides: D-xylonate dehydratase [Meijnen 2009, Rahman 2016]; XYLD [Meijnen 2009]; CcXyDHT [Rahman 2016]

Protein in Haloferax volcanii: xacD (D4GP40) [Johnsen 2009]
Substrates and products in Haloferax volcanii: D-gluconate -> 2-dehydro-3-deoxy-D-gluconate + H2O (XAD catalyzes the dehydration of D-gluconate at a similar catalytic efficiency as compared with D-xylonate) [Johnsen 2009]; D-xylonate -> 2-dehydro-3-deoxy-D-arabinonate + H2O (XAD catalyzes the dehydration of D-xylonate at a similar catalytic efficiency as compared with D-gluconate) [Johnsen 2009]; D-galactonate is not utilized [Johnsen 2009]
Metals and ions in Haloferax volcanii: Mg2+ [Johnsen 2009]
Activators (+) in Haloferax volcanii: xylose (xylonate dehydratase activity is induced 2fold in xylose-grown cells) [Johnsen 2009]
KM in Haloferax volcanii: 0.4 mM for D-gluconate (at 42°C, in 0.1 M Tris-HCl buffer, pH 7.5, 2.5 M KCl, 50 mM MgCl2) [Johnsen 2009]; 0.55 mM for D-xylonate (at 42°C, in 0.1 M Tris-HCl buffer, pH 7.5, 2.5 M KCl, 50 mM MgCl2) [Johnsen 2009]
Specific activity in Haloferax volcanii: 1.1 µmol/min/mg (100fold purified enzyme, with D-xylonate or D-gluconate as substrate) [Johnsen 2009]
Function in Haloferax volcanii: malfunction (in-frame deletion mutant has lost its ability to grow on xylose, but it shows the same phenotype as the wild-type during growth on glucose) [Johnsen 2009]
Subunits in Haloferax volcanii: homooctamer (8 * 45500, sequence analysis. 8 * 52000, gel filtration) [Johnsen 2009]
Molecular weight in Haloferax volcanii: 45500 Da (8 * 45500, sequence analysis. 8 * 52000, gel filtration) [Johnsen 2009]; 52000 Da (8 * 45500, sequence analysis. 8 * 52000, gel filtration) [Johnsen 2009]; 340000 Da (gel filtration) [Johnsen 2009]
Cloning in Haloferax volcanii: PCR product cloned into pET19b. The resulting plasmid harvested from Escherichia coli JM109, sequenced, and transformed into Escherichia coli Rosetta(DE3)-pLysS expression strain. In-frame deletion mutant amplified and ligated into pTA131, sequenced, and transformed in Haloferax volcanii H26 DELTApyrE2 [Johnsen 2009]
Purification in Haloferax volcanii: by centrifugation, gel filtration, ammonium sulfate precipitation and ultrafiltration, 100fold. Recombinant XAD purified by Ni-NTA chromatography [Johnsen 2009]
Names used in Haloferax volcanii: D-xylonate dehydratase [Johnsen 2009]; XAD [Johnsen 2009]; xylonate dehydratase [Johnsen 2009]

Protein in Escherichia coli: yjhG (P39358) [Jiang 2015]
Natural substrates and products in Escherichia coli: D-xylonate -> 2-dehydro-3-deoxy-D-arabinonate + H2O [Jiang 2015]
Metals and ions in Escherichia coli: Mg2+ (5 mM, required for activity, activates) [Jiang 2015]; Mn2+ (5 mM, required for activity, activates) [Jiang 2015]
Inhibitors (-) in Escherichia coli: 2-mercaptoethanol (1 mM, 44% loss of activity) [Jiang 2015]; dithiothreitol (1 mM, 70% loss of activity) [Jiang 2015]; Ni2+ (5 mM) [Jiang 2015]; Zn2+ (5 mM) [Jiang 2015]
KM in Escherichia coli: 4.88 mM for D-xylonate (pH 8.0, 30°C) [Jiang 2015]
Molecular weight in Escherichia coli: 70000 Da (SDS-PAGE) [Jiang 2015]
pH optimum in Escherichia coli: 8 [Jiang 2015]
pH range in Escherichia coli: 6.7-8.5 (pH 6.7: about 65% of maximal activity, pH 8.5: about 65% of maximal activity) [Jiang 2015]
Temperature optimum in Escherichia coli: 30 °C [Jiang 2015]
Temperature range in Escherichia coli: 20-42 °C (20°C: about 60% of maximal activity, 42°C: about 50% of maximal activity, activity is almost undetectable above 60x01C°) [Jiang 2015]
Thermal stability in Escherichia coli: 70 °C (the enzyme is denatured to precipitation above 70°C) [Jiang 2015]
Names used in Escherichia coli: YjhG [Jiang 2015]

Protein in Pseudomonas sp. MSU-1: studied in [Dahms 1982]
Natural substrates and products in Pseudomonas sp. MSU-1: enzyme functions in the metabolism of D-xylose, but is probably not operative in glucose/gluconate metabolism [Dahms 1982]
Substrates and products in Pseudomonas sp. MSU-1: D-gluconate -> 2-dehydro-3-deoxy-D-gluconate + H2O (at 55% of the rate with D-xylonate) [Dahms 1982]; D-xylonate -> 2-dehydro-3-deoxy-D-arabinonate + H2O [Dahms 1982]; not: D- and L-arabonate, D- and L-fuconate, 6-iodo-6-deoxygalactonate, D- and L-mannonate, D- and L-galactonate, L-gluconate, D-ribonate, D-glucuronate, D-galacturonate, D-galactarate [Dahms 1982]

Protein in Caulobacter vibrioides ATCC 19089: xylD (Q9A9Z2) [Rahman 2016, Rahman 2018]
Natural substrates and products in Caulobacter vibrioides ATCC 19089: D-xylonate -> 2-dehydro-3-deoxy-D-arabinonate + H2O (the enzyme is involved in a nonphosphorylative oxidation pathway of pentose sugars) [Rahman 2016]
Substrates and products in Caulobacter vibrioides ATCC 19089: D-xylonate -> 2-dehydro-3-deoxy-D-arabinonate + H2O [Rahman 2016, Rahman 2018]

Protein in Escherichia coli K12: yjhG (P39358) [Jiang 2015]
Natural substrates and products in Escherichia coli K12: D-xylonate -> 2-dehydro-3-deoxy-D-arabinonate + H2O [Jiang 2015]

References:
[Dahms 1982] Dahms, A.S.; Donald, A. D-xylo-aldonate dehydratase (1982), Methods Enzymol., 90, 302-305.
[Johnsen 2009] Johnsen, U.; Dambeck, M.; Zaiss, H.; Fuhrer, T.; Soppa, J.; Sauer, U.; Schoenheit, P. D-xylose degradation pathway in the halophilic archaeon Haloferax volcanii (2009), J. Biol. Chem., 284, 27290-27303.
[Meijnen 2009] Meijnen, J.P.; de Winde, J.H.; Ruijssenaars, H.J. Establishment of oxidative D-xylose metabolism in Pseudomonas putida S12 (2009), Appl. Environ. Microbiol., 75, 2784-2791.
[Rahman 2016] Rahman, M.M.; Andberg, M.; Koivula, A.; Rouvinen, J.; Hakulinen, N. Crystallization and X-ray diffraction analysis of an L-arabinonate dehydratase from Rhizobium leguminosarum bv. trifolii and a D-xylonate dehydratase from Caulobacter crescentus (2016), Acta Crystallogr. Sect. F, 72, 604-608 .
[Jiang 2015] Jiang, Y.; Liu, W.; Cheng, T.; Cao, Y.; Zhang, R.; Xian, M. Characterization of D-xylonate dehydratase YjhG from Escherichia coli (2015), Bioengineered, 6, 227-232 .
[Rahman 2018] Rahman, M.M.; Andberg, M.; Koivula, A.; Rouvinen, J.; Hakulinen, N. The crystal structure of D-xylonate dehydratase reveals functional features of enzymes from the Ilv/ED dehydratase family (2018), Sci. Rep., 8, 865 .